WARS2-AS1 (Homo sapiens): relations recorded in Comparative Toxicogenomics Database

WARS2-AS1 is affected by aristolochic acid A [PMID 33212167]; avobenzone [PMID 31016361]; folic acid [PMID 21867686]; sodium dodecyl sulfate [PMID 31734321].